# 2,5-Dichlorohydroquinone + 2 Glutathione <=> Chlorohydroquinone + Glutathione disulfide + Hydrochloric acid
KEGG reaction R05269

[Equation]
2,5-Dichlorohydroquinone + 2 Glutathione <=> Chlorohydroquinone + Glutathione disulfide + Hydrochloric acid

[Compounds]
  Glutathione (C00051, C10H17N3O6S)
  Glutathione disulfide (C00127, C20H32N6O12S2)
  Hydrochloric acid (C01327, HCl)
  2,5-Dichlorohydroquinone (C06600, C6H4Cl2O2)
  Chlorohydroquinone (C06601, C6H5ClO2)

[Substrate-product pairs]
  Glutathione / Glutathione disulfide (RC00011)
  2,5-Dichlorohydroquinone / Chlorohydroquinone (RC00949)

[Pathways]
  Chlorocyclohexane and chlorobenzene degradation (map00361)
  Metabolic pathways (map01100)
  Microbial metabolism in diverse environments (map01120)

[Enzymes]
  (EC 2.5.1.-)

[Orthologs]
  2,5-dichlorohydroquinone reductive dechlorinase (linD, K15239)

[Comment]
  2,5-dichlorohydroquinone reductive dehalogenase; LinD

[Cross-references]
  RHEA: 53015
